Source: MetaCyc pathway diagram

Processes:
1. O2 + 2 a reduced ferredoxin [iron-sulfur] cluster + 2 H+ + a [glycerolipid]-linoleate => 2 H2O + 2 an oxidized ferredoxin [iron-sulfur] cluster + a [glycerolipid]-γ-linolenate

Pathway name: γ-linolenate biosynthesis I (plants)

Identifier: PWY-5998
